ASIC1: pathway-derived functional interactions
Reactome functional interaction network. Organism: Homo sapiens.

- ASIC1 is functionally linked, without direction, to [same complex, shared input] STOML3.
- ASIC1 is inhibited by (-) [inhibition] ASIC4.